LysW-gamma-L-alpha-aminoadipate 6-semialdehyde
KEGG compound C19888

Properties:
- Formula: C11H17N2O6R

Reactions:
- LysW-gamma-L-alpha-aminoadipyl 6-phosphate + NADPH + H+ <=> LysW-gamma-L-alpha-aminoadipate 6-semialdehyde + NADP+ + Orthophosphate (R09777, EC 1.2.1.103)
- LysW-gamma-L-alpha-aminoadipate 6-semialdehyde + L-Glutamate <=> LysW-gamma-L-lysine + 2-Oxoglutarate (R09778, EC 2.6.1.118)

Pathways:
- Lysine biosynthesis (map00300)
- Metabolic pathways (map01100)
- 2-Oxocarboxylic acid metabolism (map01210)
- Biosynthesis of amino acids (map01230)

Modules:
- Lysine biosynthesis, mediated by LysW, 2-aminoadipate => lysine (M00031)

Cross-references:
- PubChem: 135626354
